Organism: Corynebacterium glutamicum (strain R)

Sub-pathway: protein N(6)-(lipoyl)lysine from octanoyl-[acyl-carrier-protein]
Step 1 of 2: Octanoyltransferase, gene lipB (cgR_2088), UniProt A4QFS2, EC 2.3.1.181
  octanoyl-[ACP] + L-lysyl-[protein] = N(6)-octanoyl-L-lysyl-[protein] + holo-[ACP] + H(+) [RHEA:17665]
  Location: Cytoplasm
  Function: Catalyzes the transfer of endogenously produced octanoic acid from octanoyl-acyl-carrier-protein onto the lipoyl domains of lipoate-dependent enzymes. Lipoyl-ACP can also act as a substrate although octanoyl-ACP is likely to be the physiological substrate.
  Evidence for the pathway: by sequence model
Step 2 of 2: Lipoyl synthase, gene lipA (cgR_2089), UniProt A4QFS3, EC 2.8.1.8
  [[Fe-S] cluster scaffold protein carrying a second [4Fe-4S](2+) cluster] + N(6)-octanoyl-L-lysyl-[protein] + 2 oxidized [2Fe-2S]-[ferredoxin] + 2 S-adenosyl-L-methionine + 4 H(+) = [[Fe-S] cluster scaffold protein] + N(6)-[(R)-dihydrolipoyl]-L-lysyl-[protein] + 4 Fe(3+) + 2 hydrogen sulfide + 2 5'-deoxyadenosine + 2 L-methionine + 2 reduced [2Fe-2S]-[ferredoxin] [RHEA:16585]
  Cofactors: [4Fe-4S] cluster
  Location: Cytoplasm
  Evidence for the pathway: by sequence model

Pathway: protein lipoylation via endogenous pathway (protein modification) in Corynebacterium glutamicum (strain R).
